Candidate Homo sapiens genes, from OCR of the figure and alias matching: IL6, STAT3, GDNF

Caption: Signaling pathways of glioma–astrocyte crosstalk associated with invasion. The major signaling pathways involved in glioma–astrocyte crosstalk that promote tumor invasion (Black arrows). The activation of nuclear factor kappa-B (NF-κB) and sonic hedgehog (SHH)-Gli signaling pathway induced normal astrocytes into reactive astrocytes (tumor-associated astrocytes (TAAs)). TAAs promote glioma cell invasion by activating some pathways, such as Janus kinase (JAK)/signal transducer and activator of transcription (STAT), phosphatidylinositol-3 kinase (PI3K)/Akt, and NF-κB pathways. The squared arrows show indirect pathways. Abbreviation: cGAMP; 2′3′-cyclic GMP-AMP, Cx43; connexin 43, EVs; extracellular vesicles, GBM; glioblastoma, GDNF; glial cell line-derived neurotrophic factor, IFN-α; interferon-α, IL; interleukin, RANKL; receptor activator of nuclear factor kappa-B ligand, STING; stimulator of interferon genes, TNF; tumor necrosis factor.
Paper: Tumor Microenvironment in Glioma Invasion. Sho Tamai, et al. Brain Sci. 2022 Apr;12(4):505. PMC9031400, F3
Pathway figure: Tumor Microenvironment in Glioma Invasion
